MNXR179205: (R)-2-Methyl-3-oxopropanoyl-CoA CoA-carbonylmutase

Reaction: succinyl-CoA (MNXM1104774) = (R)-2-Methyl-3-oxopropanoyl-CoA (MNXM738785)
Not balanced or not checked.
Compounds:
- succinyl-CoA (MNXM1104774; chebi:57292), C25H35N7O19P3S, charge -5, SMILES CC(C)(COP(=O)([O-])OP(=O)([O-])OC[C@H]1O[C@@H](N2C=NC3=C2N=CN=C3N)[C@H](O)[C@@H]1OP(=O)([O-])[O-])[C@@H](O)C(=O)NCCC(=O)NCCSC(=O)CCC(=O)[O-]
- (R)-2-Methyl-3-oxopropanoyl-CoA (MNXM738785; seedM:cpd29702)

The same reaction in each source database:
- ModelSEED rxn30316 ((R)-2-Methyl-3-oxopropanoyl-CoA CoA-carbonylmutase; MMM2r): (R)-2-Methyl-3-oxopropanoyl-CoA = H+ + Succinyl-CoA
